Pathway: glycogen degradation
Organism: Serratia proteamaculans (strain 568)

Class: Glycan degradation

Member: Glycogen debranching enzyme, gene glgX (Spro_4646), UniProt A8GKU9, EC 3.2.1.196
  Hydrolysis of (1->6)-alpha-D-glucosidic linkages to branches with degrees of polymerization of three or four glucose residues in limit dextrin.
  Function: Removes maltotriose and maltotetraose chains that are attached by 1,6-alpha-linkage to the limit dextrin main chain, generating a debranched limit dextrin.
  Evidence for the pathway: by sequence model
